Regulon: XosR regulon
Organism: Bifidobacterium gallicum DSM 20093
Source: RegPrecise 3
Regulator type: Transcription factor
Size: 2 genes in 2 operons
Method: comparative genomics reconstruction; positions are relative to the first gene's start codon
Biological process: Xylooligosacharides utilization
Regulator family: LacI
Regulator locus tag: BIFGAL_00973
Regulog: XosR - Bifidobacteriaceae

Regulated operons:
- xosR. Site: ACTACGAAAGTTTCGATAT at -17 (score 5.9). Genes: xosR (BIFGAL_00972): Transcriptional regulator of xylooligosacharides utilization, LacI family.
- xosA. Site: ATATCGAAACTTTCGTAGT at -327 (score 5.9). Genes: xosA (BIFGAL_00973): Xylooligosacharides ABC transporter, substrate binding protein.
